Reaction: S-Adenosyl-L-methionine + [phosphatase 2A protein]-leucine <-> S-Adenosyl-L-homocysteine + [phosphatase 2A protein]-leucine methyl ester (SABIO-RK)

Homo sapiens: [phosphatase 2A protein]-leucine-carboxy methyltransferase (EC 2.1.1.233).
  - [phosphatase 2A protein]-leucine + S-Adenosyl-L-methionine => [phosphatase 2A protein]-leucine methyl ester + S-Adenosyl-L-homocysteine; recombinant; pH 7.4, 30 °C; Km(S-Adenosyl-L-methionine) 1.3e-06 M, Km([phosphatase 2A protein]-leucine) 1e-07 M
Sus scrofa: [phosphatase 2A protein]-leucine-carboxy methyltransferase (EC 2.1.1.233). Source: Purification of porcine brain protein phosphatase 2A leucine carboxyl methyltransferase and cloning of the human homologue (PMID 10600115).
  - S-Adenosyl-L-methionine + [phosphatase 2A protein]-leucine => [phosphatase 2A protein]-leucine methyl ester + S-Adenosyl-L-homocysteine; tissue brain; pH 7.4, 30 °C; Km([phosphatase 2A protein]-leucine) 1.6e-07 M, Km(S-Adenosyl-L-methionine) 1.25e-06 M